Organism: Mus musculus
Source: PhosphoSitePlus regulatory sites

Modified sites with a known effect (1):
- S83 phosphorylation: TSAPSLVsFDDLAEL | function: protein degradation; molecular association, regulation; activity, inhibited | process: autophagy, induced; signaling pathway regulation | protein binding: LC3A (induced) | note: inhibits NF-kB activation and signaling pathway | PMID 35213742

Protein: Tnip1 (TNFAIP3 interacting protein 1)
Protein type: Transcription regulation
UniProt: Q9WUU8
